# FBXW11 (F-box and WD repeat domain containing 11)

Organism: Homo sapiens
Source: CollecTRI2
Regulator class: candidate transcription cofactor
Content: signed links from curated resources and from text mining of abstracts (ExTRI2); counts in brackets are statements of an increase or a decrease

Activated targets (3):
- MAP3K5 (mitogen-activated protein kinase kinase kinase 5): ExTRI2; PMID 33640602
- RABGEF1 (RAB guanine nucleotide exchange factor 1): ExTRI2; PMID 25332235
- SIRT1 (sirtuin 1): ExTRI2; PMID 34642302

Repressed targets (15):
- ARID5B (AT-rich interaction domain 5B): ExTRI2; PMID 35690796
- CD4 (CD4 molecule): ExTRI2 (0 up, 3 down); PMID 37341489, 17121803
- CEBPA (CCAAT enhancer binding protein alpha): ExTRI2; PMID 35690796
- CPT1A (carnitine palmitoyltransferase 1A): ExTRI2; PMID 37584358
- CTNNB1 (catenin beta 1): ExTRI2 (1 up, 1 down); PMID 27797718, 31402090, 37199076
- EIF2AK2 (eukaryotic translation initiation factor 2 alpha kinase 2): ExTRI2 (1 up, 2 down); PMID 27122577, 26837067
- FN1 (fibronectin 1): ExTRI2; PMID 16757476
- IFNAR1 (interferon alpha and beta receptor subunit 1): ExTRI2; PMID 14532120
- MYC (MYC proto-oncogene, bHLH transcription factor): ExTRI2; PMID 35690796
- PFKFB3 (6-phosphofructo-2-kinase/fructose-2,6-biphosphatase 3): ExTRI2; PMID 37584358
- PNPLA2 (patatin like domain 2, triacylglycerol lipase): ExTRI2; PMID 37584358
- SLC25A20 (solute carrier family 25 member 20): ExTRI2; PMID 37584358
- SNAI1 (snail family transcriptional repressor 1): ExTRI2 (0 up, 2 down); PMID 23611780, 30391586
- TP53 (tumor protein p53): ExTRI2; PMID 33676897
- ZNF281 (zinc finger protein 281): ExTRI2; PMID 29179460

Targets with no sign in the literature, given a negative sign by the database's default rules (6):
- BTRC (beta-transducin repeat containing E3 ubiquitin protein ligase): ExTRI2; PMID 25601154
- GHR (growth hormone receptor): ExTRI2; PMID 24280222
- GLI1 (GLI family zinc finger 1): ExTRI2; PMID 31402090
- HIC1 (HIC ZBTB transcriptional repressor 1): ExTRI2; PMID 34642302
- NFKBIA (NFKB inhibitor alpha): ExTRI2; PMID 20347421
- PER2 (period circadian regulator 2): ExTRI2; PMID 19698763
